Organism: Colwellia psychrerythraea (strain 34H / ATCC BAA-681) (Vibrio psychroerythus)

Member: D-alanine--D-alanine ligase, gene ddl (CPS_4463), UniProt Q47VR1, EC 6.3.2.4
  2 D-alanine + ATP = D-alanyl-D-alanine + ADP + phosphate + H(+) [RHEA:11224]
  Cofactors: Mg(2+), Mn(2+)
  Location: Cytoplasm
  Evidence for the pathway: by sequence model
Member: Phospho-N-acetylmuramoyl-pentapeptide-transferase, gene mraY (CPS_4468), UniProt Q47VQ6, EC 2.7.8.13
  UDP-N-acetyl-alpha-D-muramoyl-L-alanyl-gamma-D-glutamyl-meso-2,6-diaminopimeloyl-D-alanyl-D-alanine + di-trans,octa-cis-undecaprenyl phosphate = di-trans,octa-cis-undecaprenyl diphospho-N-acetyl-alpha-D-muramoyl-L-alanyl-D-glutamyl-meso-2,6-diaminopimeloyl-D-alanyl-D-alanine + UMP [RHEA:28386]
  Cofactors: Mg(2+)
  Location: Cell inner membrane; Multi-pass membrane protein
  Function: Catalyzes the initial step of the lipid cycle reactions in the biosynthesis of the cell wall peptidoglycan: transfers peptidoglycan precursor phospho-MurNAc-pentapeptide from UDP-MurNAc-pentapeptide onto the lipid carrier undecaprenyl phosphate, yielding undecaprenyl-pyrophosphoryl-MurNAc-pentapeptide, known as lipid I.
  Evidence for the pathway: by sequence model
Member: UDP-N-acetylglucosamine 1-carboxyvinyltransferase, gene murA (CPS_4530), UniProt Q47VJ4, EC 2.5.1.7
  phosphoenolpyruvate + UDP-N-acetyl-alpha-D-glucosamine = UDP-N-acetyl-3-O-(1-carboxyvinyl)-alpha-D-glucosamine + phosphate [RHEA:18681]
  Location: Cytoplasm
  Function: Cell wall formation. Adds enolpyruvyl to UDP-N-acetylglucosamine.
  Evidence for the pathway: by sequence model
Member: UDP-N-acetylenolpyruvoylglucosamine reductase, gene murB (CPS_4746), UniProt Q47UY2, EC 1.3.1.98
  UDP-N-acetyl-alpha-D-muramate + NADP(+) = UDP-N-acetyl-3-O-(1-carboxyvinyl)-alpha-D-glucosamine + NADPH + H(+) [RHEA:12248]
  Cofactors: FAD
  Location: Cytoplasm
  Function: Cell wall formation.
  Evidence for the pathway: by sequence model
Member: UDP-N-acetylmuramate--L-alanine ligase, gene murC (CPS_4464), UniProt Q47VR0, EC 6.3.2.8
  UDP-N-acetyl-alpha-D-muramate + L-alanine + ATP = UDP-N-acetyl-alpha-D-muramoyl-L-alanine + ADP + phosphate + H(+) [RHEA:23372]
  Location: Cytoplasm
  Function: Cell wall formation.
  Evidence for the pathway: by sequence model
Member: UDP-N-acetylmuramoylalanine--D-glutamate ligase, gene murD (CPS_4467), UniProt Q47VQ7, EC 6.3.2.9
  UDP-N-acetyl-alpha-D-muramoyl-L-alanine + D-glutamate + ATP = UDP-N-acetyl-alpha-D-muramoyl-L-alanyl-D-glutamate + ADP + phosphate + H(+) [RHEA:16429]
  Location: Cytoplasm
  Evidence for the pathway: by sequence model
Member: UDP-N-acetylglucosamine--N-acetylmuramyl-(pentapeptide) pyrophosphoryl-undecaprenol N-acetylglucosamine transferase, gene murG (CPS_4465), UniProt Q47VQ9, EC 2.4.1.227
  di-trans,octa-cis-undecaprenyl diphospho-N-acetyl-alpha-D-muramoyl-L-alanyl-D-glutamyl-meso-2,6-diaminopimeloyl-D-alanyl-D-alanine + UDP-N-acetyl-alpha-D-glucosamine = di-trans,octa-cis-undecaprenyl diphospho-[N-acetyl-alpha-D-glucosaminyl-(1->4)]-N-acetyl-alpha-D-muramoyl-L-alanyl-D-glutamyl-meso-2,6-diaminopimeloyl-D-alanyl-D-alanine + UDP + H(+) [RHEA:31227]
  Location: Cell inner membrane; Peripheral membrane protein; Cytoplasmic side
  Function: Cell wall formation. Catalyzes the transfer of a GlcNAc subunit on undecaprenyl-pyrophosphoryl-MurNAc-pentapeptide (lipid intermediate I) to form undecaprenyl-pyrophosphoryl-MurNAc-(pentapeptide)GlcNAc (lipid intermediate II).
  Evidence for the pathway: by sequence model

Pathway: peptidoglycan biosynthesis (cell wall biogenesis) in Colwellia psychrerythraea (strain 34H / ATCC BAA-681) (Vibrio psychroerythus).
